deleted in azoospermia protein
KEGG ortholog K24980
Symbol: DAZ

[Diseases]
  Y-linked spermatogenic failure (H02534)

[Functional classification]
  KEGG Orthology (KO) > Brite Hierarchies > Protein families: signaling and cellular processes > Domain-containing proteins not elsewhere classified
  Domain-containing proteins not elsewhere classified > Other domain-containing proteins > RRM domain-containing proteins

[Genes in model organisms]
  Homo sapiens (human): DAZ1, DAZL, DAZ3, DAZ2, DAZ4
  Mus musculus (house mouse): Dazl
  Rattus norvegicus (rat): Dazl
  Danio rerio (zebrafish): dazl

[Cross-references]
  GO: 0003730

[References]
  Saxena R et al. Four DAZ genes in two clusters found in the AZFc region of the human Y chromosome. Genomics 67:256-67 (2000) doi:10.1006/geno.2000.6260
  Saxena R et al. The DAZ gene cluster on the human Y chromosome arose from an autosomal gene that was transposed, repeatedly amplified and pruned. Nat Genet 14:292-9 (1996) PMID:8896558
